enabled by VPH1 Scer
Organism: Saccharomyces cerevisiae S288C
Type: Gene Ontology causal activity model

Activities:
1. activity of VPH1 [PMID 34342352]
   is causally upstream of or within step 2 (protein localization to vacuolar membrane) [PMID 34342352]
2. protein localization to vacuolar membrane
   input: YPT7 [PMID 34342352]

Gene products: VPH1, YPT7